Type: complex
Organism: Homo sapiens

Curated causal relations that act on it:
- ECM (stimulus) up-regulates [this complex].
  Evidence (PMID 30889378; Homo sapiens): Upon binding to the extracellular matrix (ECM), the integrins organize the cytoskeleton and activate intracellular signaling, regulating complex cellular behaviors, including survival, proliferation, migration, and various cell fate transitions
- ICAM3 (Intercellular adhesion molecule 3) up-regulates the activity of [this complex] by binding.
  Evidence (PMID 8777714): A novel leukointegrin, alpha d beta 2, binds preferentially to ICAM-3.
- Kindlin (protein family: FERMT3, FERMT2, FERMT1) up-regulates the activity of [this complex] by binding.
  Evidence (PMID 29544897; Homo sapiens): Kindlins bind with β-integrin cytoplasmic tails and execute broad biological functions including directed cell migration, proliferation, differentiation and survival.
- TLN1 (Talin-1) up-regulates the activity of [this complex] by binding.
  Evidence (PMID 19118207; Mus musculus, blood platelet): Over the past 10 years, the binding of talin to the cytoplasmic tail of integrin-β subunits has been established to have a key role in integrin activation. Binding of the phosphotyrosinebinding (PTB)-domain-like subdomain of the protein 4.1, ezrin, radixin, moesin (FERM) domain of talin to the conserved WxxxNP(I/L)Y motif of the β-integrin tail permits additional weaker interactions between talin and the membrane-proximal region of the tail that trigger integrin activation, probably through the disruption of inhibitory interactions between α- and β-subunit cytoplasmic tails.
- DOK1 (Docking protein 1) down-regulates the activity of [this complex] by binding.
  Evidence (PMID 19118207; Homo sapiens): Integrins also bind to many PTBdomain-containing proteins (Calderwood et al., 2003) – including Dok1 and integrincytoplasmic-domain-associated protein 1 (ICAP1) – and these can compete with talin for binding to integrin and so can impair activation
- ITGB1BP1 (Integrin beta-1-binding protein 1) down-regulates the activity of [this complex] by binding.
  Evidence (PMID 19118207; Homo sapiens): Integrins also bind to many PTBdomain-containing proteins (Calderwood et al., 2003) – including Dok1 and integrincytoplasmic-domain-associated protein 1 (ICAP1) – and these can compete with talin for binding to integrin and so can impair activation
- ITGAD (Integrin alpha-D) is a component of [this complex].
  Evidence (PMID 16988024): Integrins are one of the major families of cell adhesion receptors (Humphries, 2000; Hynes, 2002). All integrins are non-covalently-linked, heterodimeric molecules containing an α and a β subunit. Both subunits are type I transmembrane proteins, containing large extracellular domains and mostly short cytoplasmic domains (Springer and Wang, 2004; Arnaout et al., 2005). Mammalian genomes contain 18 α subunit and 8 β subunit genes, and to date 24 different α,β combinations have been identified at the protein level. Although some subunits only appear in a single heterodimer, twelve integrins contain the β1 subunit, and five contain αV.
- ITGB2 (Integrin beta-2) is a component of [this complex].
  Evidence (PMID 16988024): Integrins are one of the major families of cell adhesion receptors (Humphries, 2000; Hynes, 2002). All integrins are non-covalently-linked, heterodimeric molecules containing an α and a β subunit. Both subunits are type I transmembrane proteins, containing large extracellular domains and mostly short cytoplasmic domains (Springer and Wang, 2004; Arnaout et al., 2005). Mammalian genomes contain 18 α subunit and 8 β subunit genes, and to date 24 different α,β combinations have been identified at the protein level. Although some subunits only appear in a single heterodimer, twelve integrins contain the β1 subunit, and five contain αV.

Regulated entity: AD/b2 integrin
Identifier: SIGNOR-C172
Members: ITGB2, ITGAD